Reaction: UDP-D-glucose + 4-Hydroxy-3-methoxy-benzaldehyde <-> UDP + Vanillin beta-D-glucoside (SABIO-RK)

Arabidopsis thaliana: Hexosyltransferases (EC 2.4.1), UGT71C1 (O82381). Source: Substrate specificities of family 1 UGTs gained by domain swapping (PMID 19261311).
  - UDP-D-glucose + 4-Hydroxy-3-methoxy-benzaldehyde => UDP + Vanillin beta-D-glucoside
Arabidopsis thaliana: Hexosyltransferases (EC 2.4.1), UGT71C1 (O82381), UGT71C2 (O82382). Source: Substrate specificities of family 1 UGTs gained by domain swapping (PMID 19261311).
  - 4-Hydroxy-3-methoxy-benzaldehyde + UDP-D-glucose => UDP + Vanillin beta-D-glucoside
  - 4-Hydroxy-3-methoxy-benzaldehyde + UDP-D-glucose => Vanillin beta-D-glucoside + UDP
  - UDP-D-glucose + 4-Hydroxy-3-methoxy-benzaldehyde => Vanillin beta-D-glucoside + UDP
Arabidopsis thaliana: Hexosyltransferases (EC 2.4.1), UGT71C1 (O82381), UGT71E1 (Q6VAB2). Source: Substrate specificities of family 1 UGTs gained by domain swapping (PMID 19261311).
  - 4-Hydroxy-3-methoxy-benzaldehyde + UDP-D-glucose => Vanillin beta-D-glucoside + UDP
Arabidopsis thaliana: Hexosyltransferases (EC 2.4.1), UGT71C2 (O82382). Source: Substrate specificities of family 1 UGTs gained by domain swapping (PMID 19261311).
  - UDP-D-glucose + 4-Hydroxy-3-methoxy-benzaldehyde => Vanillin beta-D-glucoside + UDP
Arabidopsis thaliana: Hexosyltransferases (EC 2.4.1), UGT71C2 (O82382), UGT71E1 (Q6VAB2). Source: Substrate specificities of family 1 UGTs gained by domain swapping (PMID 19261311).
  - UDP-D-glucose + 4-Hydroxy-3-methoxy-benzaldehyde => Vanillin beta-D-glucoside + UDP
Stevia rebaudiana: Hexosyltransferases (EC 2.4.1), UGT71E1 (Q6VAB2). Source: Substrate specificities of family 1 UGTs gained by domain swapping (PMID 19261311).
  - UDP-D-glucose + 4-Hydroxy-3-methoxy-benzaldehyde => UDP + Vanillin beta-D-glucoside
Stevia rebaudiana: Hexosyltransferases (EC 2.4.1), UGT71E1 (Q6VAB2), UGT71C1 (O82381). Source: Substrate specificities of family 1 UGTs gained by domain swapping (PMID 19261311).
  - 4-Hydroxy-3-methoxy-benzaldehyde + UDP-D-glucose => Vanillin beta-D-glucoside + UDP